Transcriptional Shift Identifies a Set of Genes Driving Breast Cancer Chemoresistance
Transcriptional Shift Identifies a Set of Genes Driving Breast Cancer Chemoresistance. Laura Vera-Ramirez, et al. PLoS One. 2013;8(1):e53983. PMC3542325, F6

Pathway analysis by IPA software based on the Chemoresistance dataset and gene lists related to A) Chemoresistance, B) Survival, C) ECM invasion and remodeling, and D) Migration created using the Ingenuity Knowledge Base. The relations between the genes were inferred from the relationships known in the scientific literature using data-mining Ingenuity software. Each node represents a gene; red color denotes over-expressed genes; green color denotes down-expressed genes. The colors intensity appears according to the related expression level by fold change. Connections indicate direct regulatory interactions. Arrows are colored differently to ease the identification of the genes involved in over-represented Canonical Pathways and Biomarkers according to Ingenuity Knowledge Base.
